One subsystem of Dias2019 - GSM model of S. pneumoniae R6 (BioModels BIOMD0000001090), a genome-scale metabolic model of Streptococcus pneumoniae R6: 4 reactions and 3 genes.

1. Hexadecanoyl-[acp]+Malonyl-[acyl-carrierprotein]=>3-Oxostearoyl-[acp]+Acyl-carrierprotein+CO2, EC 2.3.1.179, 2.3.1.199, 2.3.1.41
   Hexadecanoyl-[acp] + Malonyl-[acyl-carrier protein] -> Acyl-carrier protein + CO2 + 3-Oxostearoyl-[acp]  (cytoplasmic)
   Genes: fabF

2. 3-Oxostearoyl-[acp]+NADPH+H+<=>3-Hydroxyoctadecanoyl-[acp]+NADP+, EC 1.1.1.100
   H+ + NADPH + 3-Oxostearoyl-[acp] <-> NADP+ + 3-Hydroxyoctadecanoyl-[acp]  (cytoplasmic)
   Genes: spr0710 or fabG or fabG

3. 3-Hydroxyoctadecanoyl-[acp]<=>(2E)-Octadecenoyl-[acp]+H2O, EC 4.2.1.134
   3-Hydroxyoctadecanoyl-[acp] <-> H2O + (2E)-Octadecenoyl-[acp]  (cytoplasmic)

4. (2E)-Octadecenoyl-[acp]+NADH+H+<=>Octadecanoyl-[acyl-carrierprotein]+NAD+, EC 1.3.1.93
   NADH + (2E)-Octadecenoyl-[acp] + H+ <-> Octadecanoyl-[acyl-carrier protein] + NAD+  (cytoplasmic)

Genes: spr0710, fabG, fabF

Subsystem: Biosynthesis of unsaturated fatty acids